YDR061W (SGD:S000002468)
GO-CAM causal activity model. Organism: Saccharomyces cerevisiae S288C.

Annotated activities:
- YDR061W has no recorded biological process [GO_REF:0000015]
- YDR061W has no recorded molecular function [GO_REF:0000015]
Other statements:
- YDR061W (located in mitochondrion) [PMID 16823961]